# IRF3 (interferon regulatory factor 3)

Organism: Homo sapiens
Source: OmniPath curated transcription factor targets

Targets, with the resources that list them (130):
- H2AC6 (H2A clustered histone 6): ENCODE-proximal
- SNX5 (sorting nexin 5): ENCODE-proximal
- IFNE (interferon epsilon): KEGG
- HSPA5 (heat shock protein family A (Hsp70) member 5): DoRothEA, ENCODE-proximal, ReMap
- CKS1B (CDC28 protein kinase regulatory subunit 1B): DoRothEA, ENCODE-proximal, ReMap
- TNPO1 (transportin 1): CollecTRI, DoRothEA, TRRUST; PMID 20483755
- ZNF718 (zinc finger protein 718): ENCODE-proximal
- TRIM48 (tripartite motif containing 48): ENCODE-proximal
- ZSWIM3 (zinc finger SWIM-type containing 3): DoRothEA, ENCODE-proximal, ReMap
- H2AC8 (H2A clustered histone 8): ENCODE-proximal
- BAGE4 (BAGE family member 4): ENCODE-proximal
- PDE4DIP (phosphodiesterase 4D interacting protein): ENCODE-proximal
- DHX32 (DEAH-box helicase 32 (putative)): ENCODE-proximal
- SOCS2 (suppressor of cytokine signaling 2): CollecTRI, DoRothEA, ExTRI, SIGNOR, TRRUST; PMID 19779605, 22291912
- TOM1L2 (target of myb1 like 2 membrane trafficking protein): DoRothEA, ENCODE-proximal, ReMap
- KATNB1 (katanin regulatory subunit B1): DoRothEA, ENCODE-proximal, ReMap
- OSBP (oxysterol binding protein): DoRothEA, ENCODE-proximal, ReMap
- MTMR12 (myotubularin related protein 12): DoRothEA, ENCODE-proximal, ReMap
- H2AC12 (H2A clustered histone 12): ENCODE-proximal
- H2AC14 (H2A clustered histone 14): ENCODE-proximal
- SEC22B (SEC22 homolog B, vesicle trafficking protein): ENCODE-proximal
- STIP1 (stress induced phosphoprotein 1): DoRothEA, ENCODE-proximal, ReMap
- ILF2 (interleukin enhancer binding factor 2): ENCODE-proximal
- BAZ2A (bromodomain adjacent to zinc finger domain 2A): ENCODE-proximal
- TOP2A (DNA topoisomerase II alpha): DoRothEA, ENCODE-proximal, ReMap
- NUMB (NUMB endocytic adaptor protein): DoRothEA, ENCODE-proximal, ReMap
- CENPA (centromere protein A): DoRothEA, ENCODE-proximal, ReMap
- G3BP1 (G3BP stress granule assembly factor 1): DoRothEA, ENCODE-proximal, ReMap
- SRP54 (signal recognition particle 54): ENCODE-proximal
- H2AC20 (H2A clustered histone 20): ENCODE-proximal
- H2AC7 (H2A clustered histone 7): ENCODE-proximal
- NAIF1 (nuclear apoptosis inducing factor 1): DoRothEA, ENCODE-proximal, ReMap
- H2AC17 (H2A clustered histone 17): ENCODE-proximal
- NGDN (neuroguidin): DoRothEA, ENCODE-proximal, ReMap
- H3C3 (H3 clustered histone 3): ENCODE-proximal
- IRF5 (interferon regulatory factor 5): CollecTRI, DoRothEA, TRRUST; PMID 20483755
- RBM15 (RNA binding motif protein 15): DoRothEA, ENCODE-proximal, ReMap
- ORMDL2 (ORMDL sphingolipid biosynthesis regulator 2): DoRothEA, ENCODE-proximal, ReMap
- TRAPPC6B (trafficking protein particle complex subunit 6B): ENCODE-proximal
- BAGE3 (BAGE family member 3): ENCODE-proximal
- BAGE5 (BAGE family member 5): ENCODE-proximal
- HNRNPA1 (heterogeneous nuclear ribonucleoprotein A1): DoRothEA, ENCODE-proximal, ReMap
- ZNF687 (zinc finger protein 687): DoRothEA, ENCODE-proximal, ReMap
- SARNP (SAP domain containing ribonucleoprotein): DoRothEA, ENCODE-proximal, ReMap
- TLR4 (toll like receptor 4): CollecTRI, DoRothEA, TRRUST; PMID 22208359
- RNF5 (ring finger protein 5): DoRothEA, ENCODE-proximal, ReMap
- TLR3 (toll like receptor 3): CollecTRI, DoRothEA, TRRUST; PMID 22208359
- H2BC12 (H2B clustered histone 12): ENCODE-proximal
- ZNFX1 (zinc finger NFX1-type containing 1): ENCODE-proximal
- ARHGAP5 (Rho GTPase activating protein 5): ENCODE-proximal
- RAB5B (RAB5B, member RAS oncogene family): DoRothEA, ENCODE-proximal, ReMap
- MBIP (MAP3K12 binding inhibitory protein 1): ENCODE-proximal
- FANK1 (fibronectin type III and ankyrin repeat domains 1): ENCODE-proximal
- FBXO33 (F-box protein 33): ENCODE-proximal
- ENSA (endosulfine alpha): DoRothEA, ENCODE-proximal, ReMap
- ARID4A (AT-rich interaction domain 4A): DoRothEA, ENCODE-proximal, ReMap
- CBX5 (chromobox 5): ENCODE-proximal
- SP1 (Sp1 transcription factor): DoRothEA, ENCODE-proximal, ReMap
- MBOAT7 (membrane bound acylglycerophosphatidylinositol O-acyltransferase MBOAT7): KEGG
- IFNL1 (interferon lambda 1): CollecTRI, CytReg, DoRothEA, HOCOMOCO, JASPAR, TRRUST; PMID 17785777, 19570999, 23405030
- RBM39 (RNA binding motif protein 39): ENCODE-proximal
- EVI5L (ecotropic viral integration site 5 like): DoRothEA, ENCODE-proximal, ReMap
- FNBP4 (formin binding protein 4): DoRothEA, ENCODE-proximal, ReMap
- ACOT8 (acyl-CoA thioesterase 8): DoRothEA, ENCODE-proximal, ReMap
- FBXO24 (F-box protein 24): ARACNe-GTEx, DoRothEA, ENCODE-proximal, ReMap
- GPR108 (G protein-coupled receptor 108): ARACNe-GTEx, DoRothEA, ENCODE-proximal, ReMap
- TUBB4B (tubulin beta 4B class IVb): DoRothEA, ENCODE-proximal, ReMap
- GOLPH3L (golgi phosphoprotein 3 like): DoRothEA, ENCODE-proximal, ReMap
- ANKRD30BL (ankyrin repeat domain 30B like): ENCODE-proximal
- DCAF11 (DDB1 and CUL4 associated factor 11): DoRothEA, ENCODE-proximal, ReMap
- IL6 (interleukin 6): CollecTRI, CytReg, SIGNOR; PMID 20483755, 27337441
- H2BC3 (H2B clustered histone 3): ENCODE-proximal
- SKA2 (spindle and kinetochore associated complex subunit 2): DoRothEA, ENCODE-proximal, ReMap
- CCL2 (C-C motif chemokine ligand 2): CollecTRI, CytReg, DoRothEA, ExTRI, TRRUST; PMID 20483755
- BAGE (B melanoma antigen): ENCODE-proximal
- PRR11 (proline rich 11): DoRothEA, ENCODE-proximal, ReMap
- H2BC5 (H2B clustered histone 5): ARACNe-GTEx, DoRothEA, ENCODE-proximal, ReMap
- PMF1 (polyamine modulated factor 1): ENCODE-proximal
- CXCL10 (C-X-C motif chemokine ligand 10): CollecTRI, CytReg, DoRothEA, ExTRI, GEREDB, KEGG, TRRUST; PMID 12821121, 16253303, 16490936, 18691624, 19541850, 20483755, 23405030, 24257594
- RALGAPA1 (Ral GTPase activating protein catalytic subunit alpha 1): ENCODE-proximal
- KMT5C (lysine methyltransferase 5C): ARACNe-GTEx, DoRothEA, ENCODE-proximal, ReMap
- H2BC14 (H2B clustered histone 14): ENCODE-proximal
- ATP5F1B (ATP synthase F1 subunit beta): DoRothEA, ENCODE-proximal, ReMap
- PURA (purine rich element binding protein A): CollecTRI, DoRothEA, TFactS, TRRUST; PMID 21062477
- SP2 (Sp2 transcription factor): DoRothEA, ENCODE-proximal, ReMap
- IFNK (interferon kappa): KEGG
- SCFD1 (sec1 family domain containing 1): ENCODE-proximal
- CCL5 (C-C motif chemokine ligand 5): CollecTRI, CytReg, DoRothEA, ExTRI, JASPAR, TRRUST; PMID 10385645, 10799898, 10938111, 11413310, 11991981, 12388374, 12917470, 17652396 and 4 more
- SHC1 (SHC adaptor protein 1): DoRothEA, ENCODE-proximal, ReMap
- IFNB1 (interferon beta 1): CollecTRI, CytReg, DoRothEA, DoRothEA-A, ExTRI, GEREDB, KEGG, KEGG-MEDICUS, NTNU.Curated, SIGNOR, TRRUST; PMID 10692430, 10848607, 10938111, 11222729, 11303025, 11846976, 12077266, 12604599 and 75 more
- H2BC11 (H2B clustered histone 11): DoRothEA, ENCODE-proximal, ReMap
- H2BC21 (H2B clustered histone 21): ENCODE-proximal
- RFX1 (regulatory factor X1): ARACNe-GTEx, DoRothEA, ENCODE-proximal, ReMap
- IFT27 (intraflagellar transport 27): ENCODE-proximal
- KHSRP (KH-type splicing regulatory protein): DoRothEA, ENCODE-proximal, ReMap
- HECTD1 (HECT domain E3 ubiquitin protein ligase 1): ENCODE-proximal
- ANP32E (acidic nuclear phosphoprotein 32 family member E): DoRothEA, ENCODE-proximal, ReMap
- SLC25A25 (solute carrier family 25 member 25): ENCODE-proximal
- LRCH4 (leucine rich repeats and calponin homology domain containing 4): DoRothEA, ENCODE-proximal, ReMap
- MAVS (mitochondrial antiviral signaling protein): CollecTRI, DoRothEA, TRRUST; PMID 18207245
- H2BC6 (H2B clustered histone 6): ENCODE-proximal
- AKAP8L (A-kinase anchoring protein 8 like): ARACNe-GTEx, DoRothEA, ENCODE-proximal, ReMap
- PNN (pinin, desmosome associated protein): ENCODE-proximal
- ABCC2 (ATP binding cassette subfamily C member 2): CollecTRI, DoRothEA, ExTRI, GEREDB, SIGNOR, TRRUST; PMID 15185298
- H2AC21 (H2A clustered histone 21): ENCODE-proximal
- DRC3 (dynein regulatory complex subunit 3): DoRothEA, ENCODE-proximal, ReMap
- AJUBA (ajuba LIM protein): ENCODE-proximal
- IFNA13 (interferon alpha 13): CollecTRI, CytReg, DoRothEA, ExTRI, KEGG, TRRUST; PMID 10048763, 10692430, 10933732, 10938111, 11162841, 11303025, 11473119, 12242290 and 17 more
- ZNF595 (zinc finger protein 595): ENCODE-proximal
- ZSWIM1 (zinc finger SWIM-type containing 1): DoRothEA, ENCODE-proximal, ReMap
- NBPF1 (NBPF member 1): ENCODE-proximal
- AP4S1 (adaptor related protein complex 4 subunit sigma 1): ENCODE-proximal
- UBE2C (ubiquitin conjugating enzyme E2 C): DoRothEA, ENCODE-proximal, ReMap
- H4C9 (H4 clustered histone 9): ENCODE-proximal
- EIF2AK3 (eukaryotic translation initiation factor 2 alpha kinase 3): DoRothEA, ENCODE-proximal, ReMap
- BAGE2 (BAGE family member 2 (pseudogene)): ENCODE-proximal
- STRN3 (striatin 3): ENCODE-proximal
- ANKHD1 (ankyrin repeat and KH domain containing 1): DoRothEA, ENCODE-proximal, ReMap
- FLAD1 (flavin adenine dinucleotide synthetase 1): DoRothEA, ENCODE-proximal, ReMap
- DNM2 (dynamin 2): DoRothEA, ENCODE-proximal, ReMap
- IRF7 (interferon regulatory factor 7): ARACNe-GTEx, CollecTRI, DoRothEA, FANTOM4, GEREDB, JASPAR, TRRUST; PMID 15367631, 15664995, 20483755
- PABPN1 (poly(A) binding protein nuclear 1): ARACNe-GTEx, DoRothEA, ENCODE-proximal, ReMap
- PROSER3 (proline and serine rich 3): DoRothEA, ENCODE-proximal, ReMap
- ARHGAP5-AS1 (ARHGAP5 antisense RNA 1 (head to head)): ENCODE-proximal
- AGPAT1 (1-acylglycerol-3-phosphate O-acyltransferase 1): DoRothEA, ENCODE-proximal, ReMap
- DHRS2 (dehydrogenase/reductase 2): ENCODE-proximal
- ZNF77 (zinc finger protein 77): DoRothEA, ENCODE-proximal, ReMap
- HNRNPC (heterogeneous nuclear ribonucleoprotein C): DoRothEA, ENCODE-proximal, ReMap
- NUBPL (NUBP iron-sulfur cluster assembly factor, mitochondrial): ENCODE-proximal
- MGME1 (mitochondrial genome maintenance exonuclease 1): ENCODE-proximal
